C-terminal [mycofactocin precursor peptide]-glycyl-3-amino-5-[(4-hydroxyphenyl)methyl]-4,4-dimethylpyrrolidin-2-one lyase (C-terminal [mycofactocin precursor peptide]-glycyl-L-valyl-4-[2-aminoethenyl]phenol-forming)
KEGG reaction R12750

Equation:
C-Terminal [mycofactocin precursor peptide]-glycyl-3-amino-5-[(4-hydroxyphenyl)methyl]-4,4-dimethylpyrrolidin-2-one + 5'-Deoxyadenosine + L-Methionine + Acceptor <=> C-Terminal [mycofactocin precursor peptide]-glycyl-L-valyl-4-[2-aminoethenyl]phenol + S-Adenosyl-L-methionine + Reduced acceptor

Compounds:
* S-Adenosyl-L-methionine (C00019, C15H22N6O5S)
* Acceptor (C00028)
* Reduced acceptor (C00030)
* L-Methionine (C00073, C5H11NO2S)
* 5'-Deoxyadenosine (C05198, C10H13N5O3)
* C-Terminal [mycofactocin precursor peptide]-glycyl-L-valyl-4-[2-aminoethenyl]phenol (C22345)
* C-Terminal [mycofactocin precursor peptide]-glycyl-3-amino-5-[(4-hydroxyphenyl)methyl]-4,4-dimethylpyrrolidin-2-one (C22365, C15H20N3O3R)

Enzymes:
* 3-amino-5-[(4-hydroxyphenyl)methyl]-4,4-dimethylpyrrolidin-2-one synthase (EC 4.1.99.26)
